COLEC12
Organism: Homo sapiens
Protein name: Collectin-12

Ligands in cell-cell communication lists:
1. LGALS9 (Galectin-9): listed by CellPhoneDB (via LIANA), LIANA consensus
2. LGALS3 (Galectin-3): listed by NicheNet v1; predicted